MNXR169316: reaction in the MetaNetX namespace

Reaction: NADH + H(+) + 14-oxo-(4Z,7Z,10Z,12E,16Z,19Z)-docosahexaenoate = 14-hydroxy-(4Z,7Z,10Z,12E,16Z,19Z)-docosahexaenoate + NAD(+)
Mass and charge balanced.
Compounds:
- NADH (MNXM10; chebi:57945), C21H27N7O14P2, charge -2, SMILES NC(=O)C1=CN([C@@H]2O[C@H](COP(=O)([O-])OP(=O)([O-])OC[C@H]3O[C@@H](N4C=NC5=C4N=CN=C5N)[C@H](O)[C@@H]3O)[C@@H](O)[C@H]2O)C=CC1
- H(+) (MNXM1; mnx:PROTON), H, charge 1, SMILES [H+]
- 14-oxo-(4Z,7Z,10Z,12E,16Z,19Z)-docosahexaenoate (MNXM730623; chebi:90867), C22H29O3, charge -1, SMILES CC/C=C\C/C=C\CC(=O)/C=C/C=C\C/C=C\C/C=C\CCC(=O)[O-]
- 14-hydroxy-(4Z,7Z,10Z,12E,16Z,19Z)-docosahexaenoate (MNXM733680; chebi:90866), C22H31O3, charge -1, SMILES CC/C=C\C/C=C\CC(O)/C=C/C=C\C/C=C\C/C=C\CCC(=O)[O-]
- NAD(+) (MNXM8; chebi:57540), C21H26N7O14P2, charge -1, SMILES NC(=O)C1=CC=C[N+]([C@@H]2O[C@H](COP(=O)([O-])OP(=O)([O-])OC[C@H]3O[C@@H](N4C=NC5=C4N=CN=C5N)[C@H](O)[C@@H]3O)[C@@H](O)[C@H]2O)=C1

The same reaction in each source database:
- Rhea 48952: 14-hydroxy-(4Z,7Z,10Z,12E,16Z,19Z)-docosahexaenoate + NAD(+) = 14-oxo-(4Z,7Z,10Z,12E,16Z,19Z)-docosahexaenoate + NADH + H(+)
